Receptor: SCTR
Organism: Homo sapiens
Protein name: Secretin receptor

Ligands in cell-cell communication lists:
- SCT (Secretin): listed by Baccin 2019 (via LIANA), CellChatDB (via LIANA), CellChatDB v2, CellPhoneDB (via LIANA), CellPhoneDB v5, CellTalkDB, Cellinker (via LIANA), ConnectomeDB2025, Guide to Pharmacology (via LIANA), HPMR (via LIANA), LIANA consensus, LRdb, NicheNet v1, NicheNet v2, OmniPath ligrecextra, Pavlicev 2017, Qiao 2014, Ramilowski 2015, connectomeDB2020, iTALK; SCT signalling; secreted signaling; KEGG: hsa04080; Signaling by Secretin; ligand-receptor; secreted ligand; literature supported; stimulation; PMID 7782300, 7612008, 8579602, 9440501, 9437714, 32811827, 33008599
- VIP (VIP peptides): listed by Baccin 2019 (via LIANA), CellChatDB v2, CellPhoneDB v5, CellTalkDB, Cellinker (via LIANA), ConnectomeDB2025, EMBRACE (via LIANA), Guide to Pharmacology (via LIANA), LIANA consensus, LRdb, NicheNet v1, NicheNet v2, OmniPath ligrecextra, Ramilowski 2015, connectomeDB2020, iTALK; VIP signalling; secreted signaling; Signaling by Vasoactive Intestinal Peptide; ligand-receptor; secreted ligand; inferred from the human pair; literature supported; stimulation; PMID 21597914, 8390245, 1646711
- ADCYAP1 (Pituitary adenylate cyclase-activating polypeptide): listed by Baccin 2019 (via LIANA), CellPhoneDB (via LIANA), CellTalkDB, ConnectomeDB2025, EMBRACE (via LIANA), ICELLNET v2, LIANA consensus, LRdb, NicheNet v1, NicheNet v2, OmniPath ligrecextra, Qiao 2014, Ramilowski 2015, connectomeDB2020, iTALK; secreted ligand; inferred from the human pair; literature supported; predicted; PMID 1335692
- CPAMD8 (C3 and PZP-like alpha-2-macroglobulin domain-containing protein 8): listed by CellTalkDB, Cellinker (via LIANA), LIANA consensus, LRdb, NicheNet v2, OmniPath ligrecextra, Ramilowski 2015, connectomeDB2020, iTALK; secreted ligand; literature supported; PMID 1335692
- CALM1 (Calmodulin-1): listed by CellTalkDB, LIANA consensus, LRdb, NicheNet v1, OmniPath ligrecextra, iTALK; predicted; PMID 32196115, 15670850
- ADM (Pro-adrenomedullin): listed by NicheNet v1; predicted
- ADM2 (Protein ADM2): listed by NicheNet v1; predicted
- AVP (Vasopressin-neurophysin 2-copeptin): listed by NicheNet v1; predicted
- CALCA (Calcitonin gene-related peptide 1): listed by NicheNet v1; predicted
- CALCB (Calcitonin gene-related peptide 2): listed by NicheNet v1; predicted
- CGA (Glycoprotein hormones alpha chain): listed by NicheNet v1; predicted
- CRH (Corticotropin-releasing hormone): listed by NicheNet v1; predicted
- FSHB (Follitropin subunit beta): listed by NicheNet v1; predicted
- GCG (Pro-glucagon): listed by NicheNet v1; predicted
- GHRH (Somatoliberin): listed by NicheNet v1; predicted
- GIP (Gastric inhibitory polypeptide): listed by NicheNet v1; predicted
- IAPP (Islet amyloid polypeptide): listed by NicheNet v1; predicted
- INSL3 (Insulin-like 3): listed by NicheNet v1; predicted
- LHB (Lutropin subunit beta): listed by NicheNet v1; predicted
- NPS (Neuropeptide S): listed by NicheNet v1; predicted
- POMC (Pro-opiomelanocortin): listed by NicheNet v1; predicted
- PTH (Parathyroid hormone): listed by NicheNet v1; predicted
- PTH2 (Tuberoinfundibular peptide of 39 residues): listed by NicheNet v1; predicted
- PTHLH (Parathyroid hormone-related protein): listed by NicheNet v1; predicted
- RLN1 (Prorelaxin H1): listed by NicheNet v1; predicted
- RLN2 (Prorelaxin H2): listed by NicheNet v1; predicted
- RLN3 (Relaxin-3): listed by NicheNet v1; predicted
- TSHB (Thyrotropin subunit beta): listed by NicheNet v1; predicted